WOR3 regulon
Candida albicans SC5314, YEASTRACT+

Systematic name: CR_03890W_A
Product: Wor3p
Targets: 1124 genes: 16 with DNA binding evidence, 1111 with expression evidence, 3 with both
Sign: positive means that the factor raises the gene's expression

ChIP (direct evidence; PMID 23610392). Strain SC5314. Condition: Opaque cells. Genes bound (16):
C1_02730W_A, C1_10140C_A, C3_06950W_A, C3_07550C_A, C7_04210C_A, CR_02630C_A, FAA4, IFF6, MNN12, NRG1, RFG1, RHB1, TCC1, WOR1, WOR3, WOR4

ChIP (direct evidence; PMID 23855748). Strain SC5314. Condition: Opaque cells. Genes bound (16):
C1_02730W_A, C1_10140C_A, C3_06950W_A, C3_07550C_A, C7_04210C_A, CR_02630C_A, FAA4, IFF6, MNN12, NRG1, RFG1, RHB1, TCC1, WOR1, WOR3, WOR4

Microarray analysis - wt vs TF mutant (indirect evidence; PMID 23855748). Strain SC5314. Condition: Opaque cells. Genes negatively regulated (30):
ACB1, ADAEC, ALK8, AQY1, C1_08610C_A, C1_11270W_A, MNN42, C2_07630C_A, C4_05580C_A, CFL2, CFL4, DDR48, FCR1, GAC2, GAD1, HGT17, HHF22, HHT1, HHT21, HTA1, HYR3, IFF6, IHD1, KAR2, NAG1,
PHO84, PHO89, PST3, TIM21, TYE7

Microarray analysis - wt vs TF mutant (indirect evidence; PMID 23855748). Strain SC5314. Condition: Opaque cells. Genes positively regulated (15):
ATO2, ATP9, C2_07840W_A, C4_05900C_A, MRV4, NAD3, NAD5, NAD6, OPT3, PBR1, PGA54, PGA59, PGA62, RPL17B, YWP1

Microarray analysis - wt vs TF mutant (indirect evidence; PMID 23610392). Strain SC5314. Condition: Opaque cells. Genes negatively regulated (75):
ACB1, ADAEC, ALK8, ALS1, ALS5, ALS6, AQY1, C1_01930W_A, C1_08610C_A, C1_10580C_A, C1_11270W_A, C2_00760C_A, MNN42, C2_05640W_A, C2_07630C_A, C3_00360W_A, C3_02630C_A, C4_02720C_A, C4_05580C_A, C4_05730W_A, C4_06370C_A, C5_04140W_A, C7_00490C_A, C7_03560W_A, CAN3,
CFL2, CFL4, CSP37, CUP9, DAC1, DDR48, DPB2, FCR1, GAC2, GAD1, GAL10, GIT2, GIT3, GLX3, GPH1, GPX2, HGT12, HGT13, HGT17, HHF22, HHT1, HHT21, HPD1, HTA1, HYR3,
IFF6, IFF8, IHD1, IPT1, KAR2, NAG1, NGT1, PHO84, PHO89, PNG2, PPS1, PST3, RBR1, RBR3, REP1, RGS2, RHD1, SAP98, SHA3, SKN2, SRR1, SSU81, TIM21, TYE7, ZCF1

Microarray analysis - wt vs TF mutant (indirect evidence; PMID 23610392). Strain SC5314. Condition: Opaque cells. Genes positively regulated (45):
ALK2, ATO2, ATP6, ATP8, ATP9, BMT6, PMP5, C1_05920W_A, CWP419, C2_03110W_A, C2_07840W_A, C3_05450C_A, C4_04800W_A, C4_05900C_A, C5_01550C_A, C5_03480C_A, C6_03320W_A, C7_01000C_A, CHT3, CR_06500C_A, MRV2, MRV4, MTLALPHA1, NAD2, NAD3,
NAD4, NAD4L, NAD5, NAD6, OFI1, OPT2, OPT3, OPT4, OPT5, PBR1, PGA13, PGA54, PGA59, PGA62, RNY11, RPL17B, SAP1, UTP20, WOR3, YWP1

Microarray analysis - WT vs TF Deletion (indirect evidence; PMID 23855748). Strain AHY136. Condition: Grown on synthetic complete media supplemented with 100 μg/mL uridine and 2% glucose at 25°C. Transcription factor gene deletion. Genes positively regulated (417):
AAH1, ABZ1, ADE5,7, ADH5, AGC1, AGE1, AHR1, AIP2, ALK2, ALT1, ANT1, ARE2, ASG1, ATM1, ATP6, ATP8, BAT21, BMT1, BMT6, BNI4, BRG1, BUD31, BUD6, BUL1, C1_01630W_A,
C1_01680C_A, C1_01710W_A, C1_01750W_A, C1_02020W_A, C1_02030C_A, C1_02210W_A, C1_02430C_A, PMP5, C1_02770W_A, C1_02800W_A, C1_02830W_A, C1_02940C_A, C1_02970W_A, C1_04820C_A, C1_04970W_A, C1_04990C_A, C1_05120W_A, C1_05180C_A, C1_05920W_A, C1_05950C_A, C1_06360W_A, C1_06420C_A, C1_07040C_A, C1_07480C_A, C1_07530W_A,
ECO1, C1_08470W_A, C1_08520C_A, C1_08890C_A, C1_08900W_A, C1_09390W_A, C1_09470C_A, HNV1, C1_10240C_A, C1_10840C_A, C1_11790W_A, C1_11940C_A, C1_11970C_A, CWP419, C1_12690C_A, C1_12740W_A, C1_13600W_A, C1_14160W_A, C1_14180W_A, C1_14320C_A, C1_14430C_A, CIS301, C2_00540W_A, C2_00600C_A, C2_00630C_A,
C2_00700W_A, C2_00730C_A, C2_00790C_A, C2_01420C_A, ZRC1, C2_02220C_A, C2_02790C_A, C2_02960C_A, C2_03000C_A, C2_03110W_A, C2_03420C_A, C2_03550C_A, C2_03950W_A, C2_04490W_A, C2_04670W_A, C2_04770W_A, C2_04870C_A, C2_05860C_A, C2_05980C_A, C2_06140C_A, C2_06430C_A, C2_06440C_A, C2_06490W_A, C2_06800C_A, C2_06850W_A,
C2_06930C_A, C2_07270W_A, C2_07540W_A, C2_08170W_A, C2_08180C_A, C2_09510C_A, C2_09870W_A, C2_09910C_A, C2_09970C_A, C2_10120W_A, C2_10670W_A, C2_10680W_A, C3_00210C_A, C3_00310C_A, C3_00410C_A, C3_00420W_A, C3_00940W_A, C3_00950C_A, C3_01570W_A, PMP3, C3_01950C_A, C3_02190C_A, C3_02410C_A, C3_03000W_A, C3_03200C_A,
C3_03430C_A, C3_03930W_A, C3_04870W_A, C3_04920C_A, C3_05120C_A, C3_05450C_A, HAL3, C3_06680C_A, C3_06730W_A, C3_07630C_A, C3_07910W_A, C4_00060W_A, C4_00080C_A, C4_00470C_A, C4_00750C_A, C4_00810C_A, C4_00920C_A, C4_01470W_A, C4_01710C_A, C4_01860C_A, C4_03410W_A, C4_03930C_A, C4_04250W_A, C4_04350W_A, C4_04750W_A,
C4_04760C_A, C4_04800W_A, C4_04810C_A, C4_05230C_A, C4_05860W_A, C4_05890W_A, C4_06090C_A, C4_06280C_A, C4_06910W_A, C4_07040W_A, C5_00170W_A, C5_00230C_A, C5_00310C_A, C5_00320W_A, C5_01550C_A, C5_01590W_A, C5_01960C_A, C5_02020C_A, C5_02520W_A, C5_03000C_A, C5_03030W_A, C5_03290C_A, C5_03410C_A, C5_03480C_A, C5_03640W_A,
C5_03690W_A, C5_03700C_A, C5_03730W_A, C5_03850W_A, C5_03980W_A, C5_04380C_A, C5_04910W_A, C6_00250W_A, C6_00380C_A, C6_00810C_A, C6_01020W_A, C6_01350W_A, C6_01380C_A, C6_01400W_A, C6_02350C_A, C6_02430W_A, C6_02650C_A, C6_02680W_A, C6_02690C_A, C6_03000C_A, C6_03320W_A, C6_03540W_A, C6_03550C_A, C6_03800C_A, C6_04050W_A,
C6_04180W_A, C6_04510C_A, C7_00840C_A, C7_01000C_A, C7_02430C_A, C7_02470C_A, CAN2, CDL1, CHL4, CHT3, CIP1, CIS2, CKB1, CKS1, CLA4, COX15, COX2, CRH11, CRH12, CRP1, CR_00220W_A, CR_00670C_A, CR_00710C_A, CR_01560W_A, CR_01710W_A,
CR_01820W_A, BIO3, CR_02430C_A, CR_02690W_A, CR_03540W_A, CR_03870W_A, CR_04500C_A, CR_04750W_A, CR_04760C_A, CR_04770C_A, CR_04860C_A, CR_04940W_A, CR_05550C_A, CR_06100C_A, CR_06250W_A, CR_06290C_A, CR_06500C_A, CR_06510W_A, CR_06530W_A, CR_06570C_A, CR_06580W_A, CR_06770C_A, CR_06870C_A, CR_06980W_A, CR_07020W_A,
CR_07230W_A, CR_07660C_A, CR_08000C_A, CR_08040W_A, CR_08130W_A, CR_08330W_A, CR_09750C_A, CR_10000C_A, CR_10120C_A, CR_10140W_A, CR_10510W_A, CR_10830C_A, CTN1, CWH41, DAL1, DAP1, DLH1, DTD2, ECM18, ECM38, ENA2, ENA21, ERG25, ERG28, ERG9,
ERV1, EST3, EXG2, EXM2, FAA21, FAL1, FCY23, FET3, FRP3, FRP5, FUR4, FUS1, GAP2, GAP6, GAT1, GCV1, GIG1, GPM2, GRF10, HEM15, HSP31, HST2, HYR1, HYU1, ILS1,
ILV1, IMG2, LEU3, LEU42, LRG1, MAK16, MAK21, MAL31, MDJ1, MDS3, MED3, MEP1, MFALPHA, MIA40, MNN14, C5_01700W_A, MRP17, MRP8, MRPL33, MRPL8, MRV1, MRV2, MSU1, MTLALPHA1, MTLALPHA2,
MUC1, NAD1, NAD2, NAD4, NAD4L, NAP1, NAR1, NOG2, OAC1, OBPALPHA, OFI1, OPT2, OPT4, OPT5, ORM1, OSH3, PAM16, PAPALPHA, PEP1, PEX17, PEX4, PFK1, PGA13, PHO112, PHO15,
PHO87, PHO91, POX1-3, PPT2, PSF2, PTC2, PUP1, PUS4, RAD18, RBK1, RCA1, RFX2, RIA1, RLM1, RLP24, RNY11, ROB1, RPA190, RPB8, RPC40, RPN10, RPO26, RRN3, RRP8, RSM22,
SAP1, SAP5, SAP6, SCW11, SEC9, SFH5, SHE3, SIW14, SKO1, SNM1, SPB4, SPO22, SPP1, SPS20, SPT10, SYG1, TAR1, THI20, THR4, TIM22, TOR1, TPS2, TRP2, TRP4, UBC8,
UGT51C1, URA2, URA6, URA7, USO1, UTP20, VPH2, VPS20, VPS23, WOR3, WRS1, YHM1, YKE2, YMX6, YPT7, ZCF26, CR_05040W_A

Microarray analysis - WT vs TF Deletion (indirect evidence; PMID 23855748). Strain AHY136. Condition: Grown on synthetic complete media supplemented with 100 μg/mL uridine and 2% glucose at 25°C. Transcription factor gene deletion. Genes negatively regulated (649):
ABC1, ACF2, ADE2, AGO1, AGP2, ALG11, ALS1, ALS5, ALS6, AMO2, AOX2, APE2, APL4, APR1, APS3, ARC19, ARC35, ARD, ARG4, ARO10, ARR3, ASR1, ASR3, ATG9, ATO6,
AVT4, AXL1, AYR1, BAT22, BCK1, BCY1, BFA1, BLM3, BMT7, BPH1, BRE1, BRN1, BRO1, BTA1, BUB1, BUB2, BUB3, BUD2, BUD5, BZZ1, C1_00190C_A, C1_00210C_A, C1_00310W_A, C1_00320W_A, NAA25,
C1_00420W_A, C1_00470C_A, C1_00980W_A, KRP1, C1_01180C_A, C1_01290C_A, C1_01300W_A, C1_01360C_A, C1_01400C_A, C1_01510W_A, C1_01620C_A, C1_01930W_A, C1_02730W_A, C1_02780W_A, TCB3, C1_03120W_A, ARP7, C1_03460C_A, NUE2, IFD1, C1_04040C_A, BST1, C1_04280C_A, C1_04440W_A, C1_04490W_A,
C1_04560W_A, C1_04580C_A, REC8, C1_04700C_A, C1_05160C_A, C1_05200C_A, C1_05220C_A, C1_05280W_A, C1_05360C_A, C1_05380C_A, C1_05390C_A, C1_05660C_A, C1_05750C_A, RSC9, C1_06410W_A, C1_06970C_A, C1_07060C_A, C1_07090C_A, C1_07360W_A, C1_08140W_A, C1_08680C_A, C1_08710W_A, C1_08730W_A, C1_08780W_A, C1_09070W_A,
C1_09340C_A, C1_09430W_A, C1_09540W_A, RFA3, C1_09710C_A, C1_09980C_A, C1_10320W_A, C1_10500W_A, C1_10580C_A, C1_10880W_A, C1_10970W_A, C1_11050W_A, C1_11090C_A, C1_11100W_A, C1_11160C_A, C1_11320C_A, C1_11390W_A, C1_11430W_A, C1_11580W_A, C1_11910W_A, C1_12060C_A, C1_12830C_A, C1_12840W_A, C1_13010W_A, C1_14270W_A,
C2_00190C_A, C2_00360C_A, RSC58, C2_00650W_A, C2_00740C_A, C2_00760C_A, C2_00870W_A, C2_00940W_A, VPS54, C2_01440C_A, C2_01820C_A, C2_01960C_A, C2_02000W_A, C2_02040W_A, C2_02110C_A, C2_02260W_A, C2_02280W_A, C2_02330W_A, C2_02630W_A, C2_02840C_A, C2_03340W_A, SMX2, C2_03890W_A, C2_04080W_A, C2_04090W_A,
C2_04110W_A, C2_04830W_A, C2_04850C_A, C2_05040C_A, C2_05290C_A, C2_05640W_A, C2_05670C_A, OSH4, C2_05770W_A, C2_05810W_A, C2_05850C_A, C2_05900W_A, C2_06520C_A, C2_06620W_A, C2_06740W_A, C2_07020C_A, C2_07030C_A, C2_07040W_A, HSH49, C2_07080C_A, C2_07200W_A, C2_07220W_A, C2_07440C_A, C2_07700C_A, C2_07920W_A,
C2_08090W_A, C2_08330W_A, C2_08340C_A, C2_08830W_A, C2_08960C_A, C2_09040W_A, PPR11, C2_09420W_A, RHA1, C2_09680W_A, C2_09690C_A, C2_10200W_A, C2_10470C_A, C2_10720C_A, C3_00360W_A, C3_00440W_A, C3_01070C_A, C3_01540W_A, C3_01800C_A, C3_01820W_A, C3_01940C_A, C3_02080W_A, C3_02120W_A, C3_02390W_A, C3_02630C_A,
C3_02660W_A, C3_02720W_A, NSG2, C3_03160C_A, C3_03260W_A, C3_03380W_A, C3_03410C_A, C3_03570C_A, C3_03760W_A, C3_03820C_A, C3_04040W_A, C3_04130W_A, C3_04310C_A, C3_04730C_A, C3_05110W_A, C3_05380W_A, C3_05550C_A, C3_06150W_A, C3_06410C_A, C3_06660C_A, C3_06830C_A, C3_06860C_A, C3_06940W_A, C3_07110W_A, C3_07280C_A,
C3_07400W_A, C3_07540C_A, C3_07760C_A, C4_00260W_A, C4_00640W_A, C4_01220C_A, C4_01230C_A, C4_01960C_A, C4_01970W_A, GPI14, C4_02150C_A, C4_02520C_A, CAC1, C4_02720C_A, C4_02920W_A, C4_03530W_A, C4_04200C_A, C4_04860W_A, C4_05730W_A, C4_05870C_A, C4_06140C_A, C4_06360C_A, C4_06370C_A, C4_06770W_A, C4_06810C_A,
C4_07080C_A, C4_07200C_A, C5_00060C_A, C5_00080C_A, C5_00140C_A, C5_01110W_A, C5_01230C_A, C5_01420W_A, SRG1, C5_02560C_A, C5_03150W_A, LSM7, C5_03710C_A, C5_03780C_A, C5_03930C_A, C5_04140W_A, C5_04150C_A, C5_04310W_A, C5_04470C_A, C5_04850W_A, C5_04950C_A, C5_05020C_A, C5_05130C_A, C5_05140W_A, C5_05240C_A,
PSY4, C5_05270C_A, C5_05350W_A, SME1, C6_01420C_A, C6_01880W_A, C6_01920C_A, C6_02560W_A, VPS9, C6_02720C_A, C6_02790C_A, C6_02930W_A, C6_02940C_A, C6_03520C_A, CCZ1, C6_04260C_A, C6_04420W_A, C7_00130W_A, C7_00230W_A, C7_00240W_A, C7_00260C_A, C7_00310C_A, C7_00490C_A, C7_00500W_A, C7_00770W_A,
C7_00880C_A, C7_01100C_A, C7_01230C_A, FMP28, C7_01690W_A, C7_02080W_A, C7_02140W_A, C7_02160W_A, C7_02670W_A, C7_03030W_A, C7_03140W_A, C7_03370C_A, C7_03400C_A, C7_03480W_A, C7_03560W_A, C7_03820C_A, C7_03860W_A, ENV7, CAG1, CAN3, CAR1, CAS1, CAS4, CAT2, CBF1,
CBP1, CCP1, CDA2, CDC14, CDC24, CDC45, CDC46, CDC50, CDS1, CEK1, CHS1, CHS5, CHS6, CKA1, CLB4, CLN3, CMK1, CPH2, CRZ1, CR_00160C_A, NGS1, CR_00290W_A, CR_00870C_A, CR_00880W_A, CR_00990W_A,
CR_01080W_A, CR_01090W_A, TAF10, CR_01320C_A, CR_03000C_A, CR_03020C_A, CR_03160W_A, CR_03200C_A, CR_03470W_A, CR_03700C_A, CR_03860C_A, CR_03930C_A, SEC63, CR_04450C_A, CR_04680C_A, CR_04850C_A, CR_04880W_A, CR_05500C_A, CR_05750W_A, CR_06140W_A, CR_06170W_A, CR_06230W_A, CR_06270W_A, SPC97, CR_07140C_A,
CR_07220C_A, CR_07350W_A, CR_07500W_A, CR_07540C_A, CR_07830C_A, CR_08590W_A, CR_09100C_A, CR_09140C_A, CR_09570W_A, GNP2, CR_10200W_A, CR_10390W_A, CR_10500C_A, CR_10530W_A, CSC25, CSH1, CSP37, CTA8, CUE5, CUP9, CWH8, CYC3, DAC1, DBR1, DCG1,
DCK1, DDI1, DES1, DIP5, DOT5, DPB2, DPM1, DSL1, DUT1, DYN1, EBP7, ECM21, ECM22, ECM42, EHD3, EMC9, ERG20, ERG4, ERP5, ERV25, ERV29, ESC4, ESP1, EXO1, FGR22,
FGR29, FGR39, FGR6-10, FMP27, FRP2, GAL1, GAL10, GAL102, GAL7, GCD1, GCF1, GCN3, GCY1, GDA1, GDB1, GDH2, GEA2, GEF2, GFA1, GIT2, GIT3, GLK4, GLO1, GLO3, GLX3,
GPH1, GPR1, GPX2, GRP2, GTT11, GTT12, HAC1, HAL9, HAP43, HEM1, HGT12, HGT13, HGT14, HHO1, HMT1, HMX1, HOL4, HOS3, HPD1, HSM3, HST1, HXK1, IFE1, IFE2, IFF8,
IFK2, IFR2, IML1, IMP1, IPT1, IQG1, ITR1, KAR3, KAR9, KOG1, KTR2, KTR4, LAP41, LCB4, LRO1, LYS144, LYS5, MBP1, MCA1, MCD1, MCD4, MCT1, MDH1-3, MDM10, MEC1,
MED16, MED17, MED22, MIF2, MNN2, MNS1, MON2, MRF1, MRP2, MSB2, MSH2, MSH6, MSI3, MTR10, MTR2, NAT4, NAT5, NGG1, NGT1, NRP1, NSA2, NUP188, OPI1, OSM2, OST1,
OXR1, PCK1, PCL2, PDE1, PDE2, PDR16, PDR6, PEP3, PEX3, PGA58, PGA63, PLC1, PLC2, PNG2, PNP1, PPS1, PRI2, PRM1, PRN1, PRP39, PSA2, PTC8, PTH2, PTK2, PUP3,
PXA1, PZF1, QCR7, RAD53, RAD54, RAD7, RBR1, RBR3, RCH1, RDI1, REP1, RET2, RFA2, RFC5, RGS2, RHD1, RIB5, RIC1, RNA1, RPB11, RPN5, RPT4, RSP5, RSR1, RTT101,
SAM50, SAP9, SAP98, SCL1, SCS7, SDA1, SEC20, SEC26, SEC34, SHA3, SHY1, SKN2, SLD1, KER1, SLY41, SMC1, SMC6, SMF3, SNF5, SNL1, SOU1, SPC3, SPO72, SPT23, SRR1,
SRT1, SRV2, SSU81, STB3, STE11, STE24, STP1, STP4, STT3, SUT1, SWD1, SWR1, TAF60, TCP1, TFS1, TPK2, TPS1, TRM12, TRP99, TTR1, TUS1, UGP1, USO6, UTP13, UTP18,
UTP21, UTR2, VMA7, VPS33, VPS35, VPS52, WSC2, WSC4, XOG1, XUT1, YBL053, YBP1, YCP4, YHB1, YIM1, YTH1, YVC1, ZCF1, ZCF10, ZCF17, ZCF20, ZCF31, ZCF5, ZSF1
